A compound

[Properties]
  Formula: C39H49N5O7
  Exact mass: 699.3632
  Mol weight: 699.83

Name of this compound: Lasiodine A
KEGG compound C10008

[Cross-references]
  CAS: 22326-90-5
  PubChem: 12194
  ChEBI: 6383
  KNApSAcK: C00002003
  J-GLOBAL: J16.011C
